A KEGG module

[Reaction steps]
(1) AMP => IMP. AMP + H2O <=> IMP + Ammonia (R00181, EC 3.5.4.17, 3.5.4.6); catalysed by AMP deaminase (AMPD, K01490). Genes: human AMPD1, AMPD2, AMPD3; budding yeast AMD1; Arabidopsis FAC1.
(2) IMP => Inosine. IMP + H2O <=> Inosine + Orthophosphate (R01126, EC 3.1.3.5, 3.1.3.99, 3.1.3.-); catalysed by 5'-nucleotidase (K01081), 5'-nucleotidase (nagD, K02566), 5'/3'-nucleotidase (surE, K03787), 2',3'-cyclic-nucleotide 2'-phosphodiesterase / 3'-nucleotidase / 5'-nucleotidase (yfkN, K08693), 5'-nucleotidase / UDP-sugar diphosphatase (ushA, K11751), IMP and pyridine-specific 5'-nucleotidase (ISN1, K18550), 5'-nucleotidase (NT5E, CD73, K19970). Genes: human NT5C1B-RDH14, NT5C3B, NT5C2, NT5DC4, NT5C, NT5E, NT5C3A, NT5M, NT5C1A, NT5C1B; budding yeast ISN1; Arabidopsis AT1G72880, AT4G14930; E. coli umpH, umpG, ushA.
(3) From the substrate of step 1: AMP => Adenosine. AMP + H2O <=> Adenosine + Orthophosphate (R00183, EC 3.1.3.5); catalysed by 5'-nucleotidase (K01081), 5'-nucleotidase (nagD, K02566), 5'/3'-nucleotidase (surE, K03787), 2',3'-cyclic-nucleotide 2'-phosphodiesterase / 3'-nucleotidase / 5'-nucleotidase (yfkN, K08693), 5'-nucleotidase / UDP-sugar diphosphatase (ushA, K11751), 5'-nucleotidase (NT5E, CD73, K19970). Genes: human NT5C1B-RDH14, NT5C3B, NT5C2, NT5DC4, NT5C, NT5E, NT5C3A, NT5M, NT5C1A, NT5C1B; Arabidopsis AT1G72880, AT4G14930; E. coli umpH, umpG, ushA.
(4) Adenosine => Inosine. Adenosine + H2O <=> Inosine + Ammonia (R01560, EC 3.5.4.4); catalysed by adenosine deaminase (add, ADA, K01488), purine-nucleoside/S-methyl-5'-thioadenosine phosphorylase / adenosine deaminase (LACC1, yfiH, K05810), adenosine deaminase CECR1 (CECR1, ADA2, K19572). Genes: human ADA, LACC1, ADA2; E. coli add, yfiH.
(5) Inosine => Hypoxanthine. Inosine + Orthophosphate <=> Hypoxanthine + alpha-D-Ribose 1-phosphate (R01863, EC 2.4.2.1, 2.4.2.15); catalysed by purine-nucleoside phosphorylase (punA, PNP, K03783), purine-nucleoside phosphorylase (deoD, K03784), purine-nucleoside/S-methyl-5'-thioadenosine phosphorylase / adenosine deaminase (LACC1, yfiH, K05810), purine/pyrimidine-nucleoside phosphorylase (ppnP, K09913). Genes: human PNP, LACC1; budding yeast PNP1; E. coli xapA, deoD, yfiH, ppnP.
(6) Hypoxanthine => Xanthine. Hypoxanthine + NAD+ + H2O <=> Xanthine + NADH + H+ (R01768, EC 1.17.1.4); catalysed by xanthine dehydrogenase molybdenum-binding subunit (ygeS, xdhA, K00087), xanthine dehydrogenase/oxidase (XDH, K00106), xanthine dehydrogenase YagR molybdenum-binding subunit (yagR, K11177), xanthine dehydrogenase YagS FAD-binding subunit (yagS, K11178), xanthine dehydrogenase FAD-binding subunit (ygeT, xdhB, K13479), xanthine dehydrogenase iron-sulfur-binding subunit (ygeU, xdhC, K13480), xanthine dehydrogenase small subunit (xdhA, K13481), xanthine dehydrogenase large subunit (xdhB, K13482), xanthine dehydrogenase YagT iron-sulfur-binding subunit (yagT, K13483). Genes: human XDH; Arabidopsis XDH1, XDH2; E. coli xdhA, paoC, paoB, xdhB, xdhC, paoA. Alternatively: Hypoxanthine + Oxygen + H2O <=> Xanthine + Hydrogen peroxide (R01769, EC 1.17.3.2); catalysed by xanthine dehydrogenase/oxidase (XDH, K00106). Genes: human XDH; Arabidopsis XDH1, XDH2.
(7) Xanthine => Urate. Xanthine + NAD+ + H2O <=> Urate + NADH + H+ (R02103, EC 1.17.1.4); catalysed by xanthine dehydrogenase molybdenum-binding subunit (ygeS, xdhA, K00087), xanthine dehydrogenase/oxidase (XDH, K00106), xanthine dehydrogenase YagR molybdenum-binding subunit (yagR, K11177), xanthine dehydrogenase YagS FAD-binding subunit (yagS, K11178), xanthine dehydrogenase FAD-binding subunit (ygeT, xdhB, K13479), xanthine dehydrogenase iron-sulfur-binding subunit (ygeU, xdhC, K13480), xanthine dehydrogenase small subunit (xdhA, K13481), xanthine dehydrogenase large subunit (xdhB, K13482), xanthine dehydrogenase YagT iron-sulfur-binding subunit (yagT, K13483). Genes: human XDH; Arabidopsis XDH1, XDH2; E. coli xdhA, paoC, paoB, xdhB, xdhC, paoA. Alternatively: Xanthine + H2O + Oxygen <=> Urate + Hydrogen peroxide (R02107, EC 1.17.3.2); catalysed by xanthine dehydrogenase/oxidase (XDH, K00106). Genes: human XDH; Arabidopsis XDH1, XDH2.

[Required orthologs, block by block]
(1) [AMP deaminase (AMPD, K01490), then [5'-nucleotidase (K01081) or 5'-nucleotidase (NT5E, CD73, K19970) or 5'/3'-nucleotidase (surE, K03787) or IMP and pyridine-specific 5'-nucleotidase (ISN1, K18550)]] or [[5'-nucleotidase (K01081) or 5'-nucleotidase (NT5E, CD73, K19970) or 5'-nucleotidase / UDP-sugar diphosphatase (ushA, K11751) or 5'/3'-nucleotidase (surE, K03787) or 5'-nucleotidase (nagD, K02566) or 2',3'-cyclic-nucleotide 2'-phosphodiesterase / 3'-nucleotidase / 5'-nucleotidase (yfkN, K08693)], then [adenosine deaminase (add, ADA, K01488) or adenosine deaminase CECR1 (CECR1, ADA2, K19572) or purine-nucleoside/S-methyl-5'-thioadenosine phosphorylase / adenosine deaminase (LACC1, yfiH, K05810)]]
(2) purine-nucleoside phosphorylase (punA, PNP, K03783) or purine-nucleoside phosphorylase (deoD, K03784) or purine/pyrimidine-nucleoside phosphorylase (ppnP, K09913) or purine-nucleoside/S-methyl-5'-thioadenosine phosphorylase / adenosine deaminase (LACC1, yfiH, K05810)
(3) xanthine dehydrogenase/oxidase (XDH, K00106) or [complex of xanthine dehydrogenase molybdenum-binding subunit (ygeS, xdhA, K00087) + xanthine dehydrogenase FAD-binding subunit (ygeT, xdhB, K13479) + xanthine dehydrogenase iron-sulfur-binding subunit (ygeU, xdhC, K13480)] or [complex of xanthine dehydrogenase small subunit (xdhA, K13481) + xanthine dehydrogenase large subunit (xdhB, K13482)] or [complex of xanthine dehydrogenase YagR molybdenum-binding subunit (yagR, K11177) + xanthine dehydrogenase YagS FAD-binding subunit (yagS, K11178) + xanthine dehydrogenase YagT iron-sulfur-binding subunit (yagT, K13483)]

[Logical definition]
((K01490 (K01081,K19970,K03787,K18550)),((K01081,K19970,K11751,K03787,K02566,K08693) (K01488,K19572,K05810))) (K03783,K03784,K09913,K05810) (K00106,K00087+K13479+K13480,K13481+K13482,K11177+K11178+K13483)

Name of this module: Adenine ribonucleotide degradation, AMP => Urate
KEGG module M00958
Class: Pathway modules > Nucleotide metabolism > Purine metabolism

[Pathways]
  Purine metabolism (map00230)
  Metabolic pathways (map01100)
  Nucleotide metabolism (map01232)

[References]
  Chandel NS. Nucleotide Metabolism. Cold Spring Harb Perspect Biol 13:a040592 (2021) PMID:34210662
